Pathway figure: NAD+biosynthetic pathways
Paper: New Facets in the Regulation of Gene Expression by ADP-Ribosylation and Poly(ADP-ribose) Polymerases. Keun Woo Ryu, et al. Chem Rev. 2015 Mar 25;115(6):2453-2481. PMC4378458, Figure 4
Possible Homo sapiens genes, matched automatically to the figure's text: QPRT, NAPRT, NAMPT

Caption: NAD+biosynthetic pathways. In mammals, NAD+ can be synthesized de novo from L-tryptophan (the de novo pathway) or from other nucleotides such as nucleobases or nucleosides (the salvage pathway).
